IL22
Organism: Homo sapiens
Protein name: Interleukin-22

Receptors in cell-cell communication lists:
- IL22RA2 (Interleukin-22 receptor subunit alpha-2): listed by Baccin 2019 (via LIANA), CellCall (via LIANA), CellTalkDB, Cellinker (via LIANA), ConnectomeDB2025, HPMR (via LIANA), ICELLNET (via LIANA), ICELLNET v2, LIANA consensus, LRdb, NicheNet v1, NicheNet v2, OmniPath ligrecextra, Qiao 2014, Ramilowski 2015, connectomeDB2020, iTALK; Cytokine: type 2; secreted ligand; literature supported; inhibition; cytokine; PMID 15032600, 11390453, 11481447, 19285080, 15120653, 18599299, 19193995
- IL22RA1 (Interleukin-22 receptor subunit alpha-1): listed by Baccin 2019 (via LIANA), CellCall (via LIANA), CellTalkDB, ConnectomeDB2025, Guide to Pharmacology (via LIANA), LRdb, NicheNet v1, NicheNet v2, OmniPath ligrecextra, Qiao 2014, Ramilowski 2015, connectomeDB2020, iTALK; secreted ligand; literature supported; stimulation; cytokine; PMID 18675809, 58985, 11035029, 18599299, 10875937, 20462497, 12513909, 11035, 15120653, 29608910, 12941475
- IL10RB (Interleukin-10 receptor subunit beta): listed by CellCall (via LIANA), CellTalkDB, ConnectomeDB2025, Guide to Pharmacology (via LIANA), LRdb, NicheNet v1, NicheNet v2, OmniPath ligrecextra, Qiao 2014, Ramilowski 2015, connectomeDB2020, iTALK; secreted ligand; literature supported; stimulation; cytokine; PMID 10875937, 12513909, 17208301, 18509351, 23331499, 20462497, 15120653, 29608910
- IL10RA (Interleukin-10 receptor subunit alpha): listed by Baccin 2019 (via LIANA), CellCall (via LIANA), CellTalkDB, LIANA consensus, LRdb, NicheNet v1, NicheNet v2, OmniPath ligrecextra, Ramilowski 2015, connectomeDB2020, iTALK; secreted ligand; literature supported; stimulation; cytokine; PMID 10875937, 58985
- IL21R (Interleukin-21 receptor): listed by CellCall (via LIANA), CellTalkDB, LIANA consensus, LRdb, OmniPath ligrecextra, Ramilowski 2015, iTALK; putative; cytokine; PMID 15546387
- IL10RB+IL22RA1: listed by CellChatDB (via LIANA), Cellinker (via LIANA), LIANA consensus, OmniPath ligrecextra; PMID 11035029, 10875937, 11564763, 58985
- IL20RA (Interleukin-20 receptor subunit alpha): listed by LIANA consensus, NicheNet v1, NicheNet v2; predicted
- IL20RB+IL22RA1: listed by Cellinker (via LIANA), ICELLNET (via LIANA), LIANA consensus
- IL22+IL22RA1: listed by CellPhoneDB (via LIANA), LIANA consensus, OmniPath ligrecextra
- IL22RA1+IL10RB: listed by CellChatDB v2, CellPhoneDB v5, ICELLNET v2; IL10 signalling; secreted signaling; KEGG: hsa04060; Signaling by Interleukin; ligand-receptor; Cytokine: type 2; PMID 11035029
- IFNAR2 (Interferon alpha/beta receptor 2): listed by NicheNet v1, Qiao 2014; predicted
- IL20RB (Interleukin-20 receptor subunit beta): listed by NicheNet v2